L-cysteine (Homo sapiens): relations recorded in Recon X
The pairs below are inferred automatically from reactions and complexes. Any citations are for those, not for the pair itself.

L-cysteine is produced from 3-mercaptopyruvate [PMID 754189, 7113743, 15189131]; Apotransferrin [PMID 17466261]; L-cystathionine [PMID 10727430, 15189131]; L-cysteinylglycine [PMID 6126478, 12675513]; L-cystine [PMID 932033, 15189131, 18042542]; L-gamma-glutamyl-L-cysteinate(1-) [PMID 6137189]; L-glutamate(1-) [PMID 754189, 7113743, 15189131]; L-serine [PMID 681363]; N-acetyl-L-cysteine [PMID 7126172, 8898873]; Prothrombin [PMID 17466261]; S-sulfo-L-cysteine [PMID 2621485]; ammonium [PMID 629532, 10212249]; apo-[acyl-carrier protein] [PMID 17466261]; coenzyme A(4-) [PMID 7126172, 8898873]; glutathionate(1-) [PMID 932033, 15189131]; hydrosulfide [PMID 629532, 681363, 10212249]; pyruvate [PMID 629532, 10212249].
L-cysteine is used to produce 3-mercaptolactate-cysteine disulfide [PMID 6945862]; 3-mercaptopyruvate [PMID 754189, 7113743, 15189131]; 3-sulfino-L-alanine(1-) [PMID 14514920]; Apotransferrin [PMID 911815, 10049700, 10574970, 11389679, 11557028, 11564694 and 4 more]; L-cystine [PMID 932033, 15189131, 18042542]; L-gamma-glutamyl-L-cysteinate(1-); L-glutamate(1-) [PMID 754189, 7113743, 15189131]; N-[(R)-4-phosphonatopantothenoyl]-L-cysteinate(3-) [PMID 11923312, 12906824, 15893380]; N-acetyl-L-cysteine [PMID 7126172, 8898873]; Prothrombin [PMID 911815, 10049700, 10574970, 11389679, 11557028, 11564694 and 4 more]; S-sulfo-L-cysteine [PMID 2621485]; adenosine 5'-monophosphate [PMID 911815, 1874447, 1998498, 2176490, 2785919, 3170595 and 23 more]; ammonium [PMID 629532, 10212249]; apo-[acyl-carrier protein] [PMID 911815, 10049700, 10574970, 11389679, 11557028, 11564694 and 4 more]; coenzyme A(4-) [PMID 7126172, 8898873]; cytidine 5'-monophosphate(2-) [PMID 11923312, 12906824, 15893380]; glutathionate(1-) [PMID 932033, 15189131]; hydrosulfide [PMID 629532, 10212249]; pyruvate [PMID 629532, 10212249]; thioredoxin dithiol [PMID 1874447, 1998498, 2176490, 2785919, 3170595, 10591208 and 8 more].
L-cysteine reacts with (R)-4'-phosphonatopantothenate(3-) [PMID 11923312, 12906824, 15893380]; 2-oxoglutarate(2-) [PMID 754189, 7113743, 15189131]; 3-Mercapto-lactic acid [PMID 6945862]; CTP(4-) [PMID 11923312, 12906824, 15893380]; L-alanine [PMID 911815, 1874447, 1998498, 2176490, 2785919, 3170595 and 23 more]; L-argininium(1+) [PMID 911815, 8602861, 8661012, 10049700, 10395894, 10574970 and 15 more]; L-asparagine [PMID 911815, 1874447, 1998498, 2176490, 2785919, 3170595 and 23 more]; L-aspartate(1-) [PMID 911815, 1874447, 1998498, 2176490, 2785919, 3170595 and 23 more]; L-dopaquinone [PMID 8819121, 8931873]; L-glutamate(1-) [PMID 911815, 1874447, 1998498, 2176490, 2785919, 3170595 and 23 more]; L-glutamine [PMID 911815, 1874447, 1998498, 2176490, 2785919, 3170595 and 23 more]; L-histidine [PMID 911815, 1874447, 1998498, 2176490, 2785919, 3170595 and 23 more]; L-isoleucine [PMID 911815, 1874447, 1998498, 2176490, 2785919, 3170595 and 23 more]; L-leucine [PMID 911815, 1874447, 1998498, 2176490, 2785919, 3170595 and 23 more]; L-lysinium(1+) [PMID 911815, 1874447, 1998498, 2176490, 2785919, 3170595 and 23 more]; L-methionine [PMID 911815, 1874447, 1998498, 2176490, 2785919, 3170595 and 23 more]; L-phenylalanine [PMID 911815, 1874447, 1998498, 2176490, 2785919, 3170595 and 23 more]; L-proline [PMID 911815, 1874447, 1998498, 2176490, 2785919, 3170595 and 23 more]; L-serine [PMID 911815, 1874447, 1998498, 2176490, 2785919, 3170595 and 23 more]; L-threonine [PMID 911815, 1874447, 1998498, 2176490, 2785919, 3170595 and 23 more]; L-tryptophan [PMID 911815, 1874447, 1998498, 2176490, 2785919, 3170595 and 23 more]; L-tyrosine [PMID 911815, 1874447, 1998498, 2176490, 2785919, 3170595 and 23 more]; L-valine [PMID 911815, 1874447, 1998498, 2176490, 2785919, 3170595 and 23 more]; acetyl-CoA(4-) [PMID 7126172, 8898873]; glutathione disulfide(2-) [PMID 932033, 15189131].
L-cysteine reacts with glycine [PMID 911815, 1874447, 1998498, 2176490, 2785919, 3170595 and 23 more]; hydrogensulfite [PMID 2621485].